SCF(Cyclin F) controls centrosome homeostasis through CP110 degradation (Human)
Organism: Homo sapiens
Type: Gene Ontology causal activity model
Gene products: CCNF, EXO1, RBX1, SKP1

Activities:
1. ubiquitin ligase complex scaffold activity, enabled by SKP1 [direct assay: PMID 15145941]
   input: CCNF [PMID 20596027]; RBX1 [PMID 20596027]
   occurs in: nucleus [PMID 21378169]
   part of: SCF-dependent proteasomal ubiquitin-dependent protein catabolic process [PMID 15103331]
   directly positively regulates (+) step 2 (CCNF ubiquitin-like ligase-substrate adaptor activity) [direct assay: PMID 15145941]

2. ubiquitin-like ligase-substrate adaptor activity, enabled by CCNF [direct assay: PMID 20596027]
   input: EXO1 [PMID 39121215]
   occurs in: nucleus [PMID 20596027]
   part of: SCF-dependent proteasomal ubiquitin-dependent protein catabolic process [PMID 20596027]
   provides input for step 3 (RBX1 ubiquitin protein ligase activity) [direct assay: PMID 20596027]

3. ubiquitin protein ligase activity, enabled by RBX1 [direct assay: PMID 11027288]
   input: EXO1 [PMID 39121215]
   occurs in: nucleus [PMID 11027288]
   part of: protein K48-linked ubiquitination (part of SCF-dependent proteasomal ubiquitin-dependent protein catabolic process) [PMID 15103331]
   directly negatively regulates (-) step 4 (EXO1 5'-3' DNA exonuclease activity) [direct assay: PMID 11027288]

4. 5'-3' DNA exonuclease activity, enabled by EXO1 [direct assay: PMID 10608837]
   occurs in: nucleus [PMID 11429708]
   part of: DNA strand resection involved in replication fork processing [PMID 26240375]